MNXR179863: R_R07687_c

Reaction: anthracene (MNXM6152) + O2 (MNXM735438) = Anthracene-9,10-dihydrodiol (MNXM6177)
Not balanced or not checked.

The same reaction in each source database:
- ModelSEED rxn31524 (R_R07687_c): O2 + 2 H+ + Anthracene = Anthracene-9,10-dihydrodiol
